1-(beta-naphthylmethyl)-6,7-dihydroxy-1,2,3,4-tetra-hydroisoquinoline
organism not stated, Comparative Toxicogenomics Database, MeSH C495109

Interactions in context:
- 1-(beta-naphthylmethyl)-6,7-dihydroxy-1,2,3,4-tetra-hydroisoquinoline promotes the reaction [Tetradecanoylphorbol Acetate results in increased expression of SOD2] (PMID 15118344)
- 1-(beta-naphthylmethyl)-6,7-dihydroxy-1,2,3,4-tetra-hydroisoquinoline promotes the reaction [TNF protein results in increased expression of SOD2] (PMID 15118344)
- Curcumin inhibits the reaction [1-(beta-naphthylmethyl)-6,7-dihydroxy-1,2,3,4-tetra-hydroisoquinoline results in increased expression of SOD2 mRNA] (PMID 15118344)
- Dactinomycin inhibits the reaction [1-(beta-naphthylmethyl)-6,7-dihydroxy-1,2,3,4-tetra-hydroisoquinoline results in increased expression of SOD2 mRNA] (PMID 15118344)
